Automatic matches of the figure's words to Homo sapiens gene names (unchecked): DTX4, FLT1, VEGFA, KDR, IGF1, PIK3R1, ERBB2, ERBB3, ERBB4, IGF1R, CD19, IL7R, MTOR, TLR2
Automatic matches of the figure's words to Mus musculus gene names (unchecked): Dtx4, Flt1, Vegfa, Kdr, Igf1, Pik3r1, Erbb2, Erbb3, Erbb4, Igf1r, Cd19, Il7r, Akt3, Mtor, Tir2, Tlr2

Caption: Exploring pathways across biological space and time. (A) Expression of the deltex gene Dtx4 in all organs superimposed. (B) Example of pathway components’ timing reflecting function: expression profiles from the heart, for Vegfa and its two receptors Kdr and Flt1. Black arrows highlight times at which Flt1 and Kdr are anti-phased. (C) Example of systemic pathway orchestration segregating in time and space: expression profile of Igf1 in the liver, compared with its downstream target Pik3 in several organs. (D) Example of widespread pathway component synchronization within the same space (organ): expression profiles from the kidney for multiple signaling receptors that activate the PIK3-AKT-MTOR pathway.
Paper: A circadian gene expression atlas in mammals: Implications for biology and medicine. Ray Zhang, et al. Proc Natl Acad Sci U S A. 2014 Nov 11;111(45):16219-16224. PMC4234565, F3
Pathway figure: Circadian pathways
